An enzyme

[Reaction]
succinyl-CoA + 3-hydroxy-3-methylglutarate = succinate + (S)-3-hydroxy-3-methylglutaryl-CoA

[Reactions in KEGG]
Succinyl-CoA + 3-Hydroxy-3-methylglutarate <=> Succinate + (S)-3-Hydroxy-3-methylglutaryl-CoA (R02084)

[Substrates]
succinyl-CoA; 3-hydroxy-3-methylglutarate

[Products]
succinate; (S)-3-hydroxy-3-methylglutaryl-CoA

Name of this enzyme: succinate---hydroxymethylglutarate CoA-transferase
EC 2.8.3.13
Class: Transferases > Transferring sulfur-containing groups > CoA-transferases
Systematic name: succinyl-CoA:3-hydroxy-3-methylglutarate CoA-transferase
Also called: hydroxymethylglutarate coenzyme A-transferase; dicarboxyl-CoA:dicarboxylic acid coenzyme A transferase

[Comment]
Malonyl-CoA can also act as donor, but more slowly.

[Orthologs]
succinate---hydroxymethylglutarate CoA-transferase (SUGCT, K18703): human SUGCT

[History]
EC 2.8.3.13 created 1984

[References]
Deana R et al. Submitochondrial localization and partial purification of the succinylCoA: 3-hydroxy-3-methylglutarate coenzyme A transferase from rat liver. Biochim Biophys Acta 662:119-24 (1981) PMID:6946836
